Organism: Bos taurus
Type: enzyme
General function: Involved in hyaluronic acid binding

Associated metabolites
Hyaluronic acid; Hyaluronan

Protein: Tumor necrosis factor, alpha-induced protein 6 (gene tsg-6, UniProt Q5W1C4, BMDBP02232)